GMPR (Homo sapiens): relations recorded in Comparative Toxicogenomics Database
Gene-to-gene relations here were derived automatically, often by joining two papers through a shared chemical. They need not mean that one gene acts on the other.

GMPR has its expression controlled by TGFB1 [PMID 30165855].
GMPR is affected by (-)-epigallocatechin 3-gallate [PMID 22079256]; 17beta-estradiol [PMID 30165855]; Arsenic [PMID 25304211]; N-methyl-4-phenylpyridinium [PMID 24810058]; S-(1,2-dichlorovinyl)-L-cysteine [PMID 35811015]; aflatoxin B1 [PMID 30157460]; aldehyde [PMID 25014914]; all-trans-retinoic acid [PMID 33167477]; benzo[a]pyrene [PMID 27901495]; bisphenol A [PMID 25181051, 29275510, 30248606, 30816183, 32156529, 33670352]; butanal [PMID 26079696]; cadmium atom [PMID 35301059]; cadmium dichloride [PMID 21457566, 33453195]; chromium(6+) [PMID 30690063]; cyclosporin A [PMID 20106945]; dexamethasone [PMID 25136773]; entinostat [PMID 27188386]; erlotinib hydrochloride [PMID 27720938]; genistein [PMID 25136773]; hydroquinone [PMID 31256213]; hydroquinone O-beta-D-glucopyranoside [PMID 17103032]; kojic acid [PMID 16595896]; nickel atom [PMID 23195993]; nickel sulfate [PMID 22714537]; pentanal [PMID 26079696].
GMPR is affected by potassium chromate [PMID 22079256, 22714537]; progesterone [PMID 21540246]; propanal [PMID 26079696]; sodium arsenite [PMID 22714537]; sunitinib [PMID 31533062]; temozolomide [PMID 31758290]; trichostatin A [PMID 28542535]; valproic acid [PMID 19101580, 23179753, 25979313, 27188386, 28001369, 29154799].